Caption: Representation of the dual effects of zinc in Bax-associated induction of mitochondrial apoptogenesis in malignant prostate cells. Pathway 1 represents an effect of zinc on Bax expression that increases the cellular level of Bax (TF=transcription factor). Pathway 2 represents the effect of zinc on the mitochondrial insertion and oligomerization of Bax that leads to pore formation for the release of cytochrome c
Paper: Zinc as an anti-tumor agent in prostate cancer and in other cancers. Renty B. Franklin, et al. Arch Biochem Biophys. ;463(2):211-217. PMC1991338, F3
Pathway figure: Representation of the dual effects of zinc in Bax-associated induction of mitochondrial apoptogenesis in malignant prostate cells
